Bbs10 (MGI:MGI:1919019)
Organism: Mus musculus
Type: Gene Ontology causal activity model

Annotated activities:
- Bbs10 has RNA polymerase II-specific DNA-binding transcription factor binding [sequence orthology: GO_REF:0000008]
- Bbs10 acts causally upstream of or within chaperone-mediated protein complex assembly [sequence orthology: GO_REF:0000008]
- Bbs10 acts causally upstream of or within regulation of protein-containing complex assembly [sequence orthology: GO_REF:0000008]
Other statements:
- Bbs10 has no recorded location [no data found: GO_REF:0000015]